Archaeal Proteasomes and Sampylation
Archaeal Proteasomes and Sampylation. Julie A. Maupin-Furlow. Subcell Biochem. ;66:297-327. PMC3936409, F7

(a) Eukaryotes use an elaborate E1-E2-E3 mediated mechanism for the attachment of ubiquitin to protein substrates. (b) Similarly to eukaryotes, small archaeal ubiquitin-like modifier proteins (termed SAMPs) can form protein conjugates in the archaeon H. volcanii by a pathway that is dependent upon the synthesis of an E1 homolog (termed UbaA). Based on genome sequence, E2 and E3 homologs are not predicted for this pathway. UbaA and SAMP proteins appear to also be linked to sulfur incorporation pathways (such as the biosynthesis of MoCo and thiolated tRNA) that require an E1-type adenylation reaction for the formation of a thiocarboxylated sulfur carrier protein with a ubiquitin-type β-grasp fold
